MNXR135283: reaction in the MetaNetX namespace

Reaction: diphosphate (MNXM11) + (+)-alpha-tocopherol (MNXM2741) = phytyl diphosphate (MNXM741281) + RING (MNXM9092)
Not balanced or not checked.

The same reaction in each source database:
- ModelSEED rxn06541: PPi + Vitamin E = H+ + Phytyl diphosphate + RING
